G3BP2: innate immunity interactions
Curated in InnateDB. Organism: Homo sapiens.

BMI1 physically associates with G3BP2 (physical association). coimmunoprecipitation, epithelial cell, prostate gland, PMID 24457600
RNF2 (RING1B) physically associates with G3BP2 (physical association). anti bait coimmunoprecipitation, epithelial cell, prostate gland, PMID 24457600
WDR36 physically associates with G3BP2 (physical association). anti tag coimmunoprecipitation, epithelial cell, embryonic kidney cell line, PMID 19615732